Organism: Homo sapiens
Source: DisGeNet, disease

Members (6):
APC, CASP10, ERBB2, IRF1, KRAS, MUTYH

Category: GASTRIC CANCER, INTESTINAL